Possible Homo sapiens genes, matched automatically to the figure's text: PIGA, PIGC, PIGH, PIGP, PIGQ, PIGY, DPM2, PIGL, PIGW, ACY1, PIGV, PIGN, PIGM, PIGX, GPI, PIGB, PIGF, PIGO, PIGG, PIGK, PGAP1, GPAA1, PIGS, PIGU, PIGT

Caption: GPI anchor synthesis pathway. The schematic shows the relevant part of the GPI anchor synthesis pathway. The proteins involved in each step are indicated below the line. PIGG transferase (bold) is reported to be expressed during erythropoiesis, but loss of function in Emm− individuals would mean EtNP is not added to mannose 2. EtNP on mannose 2 is the likely antigenic target responsible for anti-Emm.
Paper: PIGG defines the Emm blood group system. William J. Lane, et al. Sci Rep. 2021;11:18545. PMC8448728, F5
Pathway figure: PIGG defines the Emm blood group system
